References for The 4 TMS Multidrug Endosomal Transporter (MET) Family (TC 2.A.74)

Adra, C.N., S. Zhu, J.L. Ko, J.C. Guillemot, A.M. Cuervo, H. Kobayashi, T. Horiuchi, J.M. Lelias, J.D. Rowley, and B. Lim. (1996). LAPTM5: a novel lysosomal-associated multispanning membrane protein preferentially expressed in hematopoietic cells. Genomics 35: 328-337.
Blom, T., S. Li, A. Dichlberger, N. Bäck, Y.A. Kim, U. Loizides-Mangold, H. Riezman, R. Bittman, and E. Ikonen. (2015). LAPTM4B facilitates late endosomal ceramide export to control cell death pathways. Nat Chem Biol 11: 799-806.
Geng, Y.M., C.X. Liu, W.Y. Lu, P. Liu, P.Y. Yuan, W.L. Liu, P.P. Xu, and X.Q. Shen. (2019). LAPTM5 is transactivated by RUNX2 and involved in RANKL trafficking in osteoblastic cells. Mol Med Rep 20: 4193-4201.
Hirota, Y., M. Hayashi, Y. Miyauchi, Y. Ishii, Y. Tanaka, and K. Fujimoto. (2021). LAPTM4α is targeted from the Golgi to late endosomes/lysosomes in a manner dependent on the E3 ubiquitin ligase Nedd4-1 and ESCRT proteins. Biochem. Biophys. Res. Commun. 556: 9-15. [Epub: Ahead of Print]
Hogue, D.L., L. Kerby, and V. Ling. (1999). A mammalian lysosomal membrane protein confers multidrug resistance upon expression in Saccharomyces cerevisiae. J. Biol. Chem. 274: 12877-12882.
Hogue, D.L., M.J. Ellison, J.D. Young, and C.E. Cass. (1996). Identification of a novel membrane transporter associated with intracellular membranes by phenotypic complementation in the yeast Saccharomyces cerevisiae. J. Biol. Chem. 271: 9801-9808.
Li, L., X.H. Wei, Y.P. Pan, H.C. Li, H. Yang, Q.H. He, Y. Pang, Y. Shan, F.X. Xiong, G.Z. Shao, and R.L. Zhou. (2010). LAPTM4B: a novel cancer-associated gene motivates multidrug resistance through efflux and activating PI3K/AKT signaling. Oncogene 29: 5785-5795.
Milkereit, R., A. Persaud, L. Vanoaica, A. Guetg, F. Verrey, and D. Rotin. (2015). LAPTM4b recruits the LAT1-4F2hc Leu transporter to lysosomes and promotes mTORC1 activation. Nat Commun 6: 7250.
Nuylan, M., T. Kawano, J. Inazawa, and J. Inoue. (2016). Down-regulation of LAPTM5 in human cancer cells. Oncotarget 7: 28320-28328.
Shao, G.Z., R.L. Zhou, Q.Y. Zhang, Y. Zhang, J.J. Liu, J.A. Rui, X. Wei, and D.X. Ye. (2003). Molecular cloning and characterization of LAPTM4B, a novel gene upregulated in hepatocellular carcinoma. Oncogene 22: 5060-5069.
Wang, L., Y. Wang, and Q. Zhang. (2022). Serum LAPTM4B as a Potential Diagnostic and Prognostic Biomarker for Breast Cancer. Biomed Res Int 2022: 6786351.
Yuyama, K., H. Sun, D. Mikami, T. Mioka, K. Mukai, and Y. Igarashi. (2020). Lysosomal-associated transmembrane protein 4B regulates ceramide-induced exosome release. FASEB J. 34: 16022-16033.
Zhou, K., A. Dichlberger, H. Martinez-Seara, T.K.M. Nyholm, S. Li, Y.A. Kim, I. Vattulainen, E. Ikonen, and T. Blom. (2018). A Ceramide-Regulated Element in the Late Endosomal Protein LAPTM4B Controls Amino Acid Transporter Interaction. ACS Cent Sci 4: 548-558.